Ornithine carbamoyltransferase (gene ARGF, UniProt Q01322, HMDBP12475); also called OTCase

Organism: Neisseria cinerea
EC: 2.1.3.3
Domains: OTCace (PF00185), OTCace_N (PF02729)

Pathways
L-arginine biosynthesis

Associated metabolites
Carbamoyl

Gene Ontology
Biological process: arginine biosynthetic process
Cellular component: cytoplasm
Molecular function: amino acid binding; ornithine carbamoyltransferase activity

References
PMID 1406254, PMID 10368955